DUMP biosynthesis in Methylocella silvestris (strain DSM 15510 / CIP 108128 / LMG 27833 / NCIMB 13906 / BL2)

Class: Pyrimidine metabolism

Sub-pathway: dUMP from dCTP (dUTP route)
Step 2 of 2: Deoxyuridine 5'-triphosphate nucleotidohydrolase, gene dut (Msil_2243), UniProt B8ET39, EC 3.6.1.23
  dUTP + H2O = dUMP + diphosphate + H(+) [RHEA:10248]
  Cofactors: Mg(2+)
  Function: This enzyme is involved in nucleotide metabolism: it produces dUMP, the immediate precursor of thymidine nucleotides and it decreases the intracellular concentration of dUTP so that uracil cannot be incorporated into DNA.
  Evidence for the pathway: by sequence model
